L-arginine degradation via ADI pathway in Streptococcus pyogenes serotype M49 (strain NZ131)

Class: Amino-acid degradation

Sub-pathway: carbamoyl phosphate from L-arginine
Step 1 of 2: Arginine deiminase, gene arcA (Spy49_1197c), UniProt B5XMC3, EC 3.5.3.6
  L-arginine + H2O = L-citrulline + NH4(+) [RHEA:19597]
  Location: Cytoplasm
  Evidence for the pathway: by sequence model
Step 2 of 2: Ornithine carbamoyltransferase, gene arcB (Spy49_1195c), UniProt B5XMC1, EC 2.1.3.3
  carbamoyl phosphate + L-ornithine = L-citrulline + phosphate + H(+) [RHEA:19513]
  Location: Cytoplasm
  Evidence for the pathway: by sequence model
